MNXR154185: reaction in the MetaNetX namespace

Reaction: [Acetyl-CoA:carbon-dioxide ligase (ADP-forming)] + hydrogencarbonate + ATP = [Acetyl-CoA:carbon-dioxide ligase (ADP-forming)]-CO2 + ADP + phosphate
Not balanced or not checked.

The same reaction in each source database:
- BiGG ACCA3: ADP C10H12N5O10P2 + Phosphate + [Acetyl-CoA:carbon-dioxide ligase (ADP-forming)]-CO2 = ATP C10H12N5O13P3 + Bicarbonate + [Acetyl-CoA:carbon-dioxide ligase (ADP-forming)]
